Degradation of PER

Organism: Drosophila melanogaster
Source: Reactome R-DME-432524

Part of: Circadian Clock pathway

Spatzle (SPZ) dimer binding leads to Toll (TL) receptor homodimerisation and activation.
Evidence (PubMed): 16139204

Steps in order:

(1) SLMB binds phosphorylated nuclear PER, facilitating its ubiquitination
During the day, with levels of its stabilising partner Timeless (TIM) drastically reduced by light, hyperphosphorylated Period (PER) becomes a target for the F-box containing protein, supernumerary limbs (SLMB). Ser47 phosphorylation of Period (PER) appears to be the trigger for SLMB to bind phosphorylated PER, facilitating its ubiquitination and marking it for processing by the 26S proteasome. In this model for the Circadian Clock pathway we are assuming that the cytoplasmic and nuclear mechanisms for PER degradation are the same.
Equation: UBI-P63E + Phospho CLK:CYC:Phospho (multi-site 2) PER:DCO + SLMB → Phospho CLK:CYC:SLMB:UBI-P63E:Phospho (multi-site 2) PER:DCO
Location: nucleoplasm
Enzyme or catalyst: SLMB, ubiquitin-like ligase-substrate adaptor activity
Where:
  UBI-P63E = any of UBI-P63E 1, UBI-P63E 10, UBI-P63E 11 (RpS27A), UBI-P63E 2, UBI-P63E 3, UBI-P63E 4, UBI-P63E 5, UBI-P63E 6, UBI-P63E 7, UBI-P63E 8, UBI-P63E 9
  Phospho CLK:CYC:Phospho (multi-site 2) PER:DCO = complex of Phospho CLK, Phospho (multi-site 2) PER, CYC, DCO
  Phospho CLK: with phosphorylated residue
  Phospho (multi-site 2) PER: with O-phospho-L-serine at 47, O-phospho-L-serine at 149, O-phospho-L-serine at 151, O-phospho-L-serine at 153
  Phospho CLK:CYC:SLMB:UBI-P63E:Phospho (multi-site 2) PER:DCO = complex of Phospho CLK, UBI-P63E, Phospho (multi-site 2) PER, CYC, SLMB, DCO
Evidence (PubMed): 18593878, 12432393, 12442174
Follows, from another pathway: CRY is activated by light and binds to phosphorylated nuclear TIM (in Degradation of TIM)
Next: step 2

(2) Nuclear PER is degraded by the 26S proteasome
Ubiquitinated phosphorylated Period (PER) is degraded by the 26S proteasome.
Equation: Phospho CLK:CYC:SLMB:UBI-P63E:Phospho (multi-site 2) PER:DCO → UBI-P63E + Phospho CLK:CYC + SLMB + DCO
Location: nucleoplasm
Enzyme or catalyst: 26S proteasome, endopeptidase activity
Where:
  Phospho CLK:CYC = complex of Phospho CLK, CYC
  26S proteasome = complex of UCH-L3 (Uch-L5), PROSalpha7, RPT4, PROS25 (Prosalpha2), PROS26 (Prosbeta6), PROS28.1 (Prosalpha4), PROS45 (Rpt6), PROSMA5 (Prosalpha5), RPN7, CG13779 (Sem1), MOV34 (Rpn8), RPN2, CG17331 (Prosbeta4), RPN5, PROSbeta2, RPN11, CG5384 (Usp14), PROS54 (Rpn10), CG12000 (Prosbeta7), MND, RPT3, PROSbeta5, RPN9, PROSbeta3, I(2)05070 (Prosbeta1), RPT1, RPN6, PROS26.4 (Rpt2), TBP-1 (Rpt5), PROS35 (Prosalpha6), DOX-A2 (Rpn3), PROSalpha6 (Prosalpha1), RPN1, RPN12
Evidence (PubMed): 12442174
Next: step 1
Leads on, in another pathway, to: CLK is degraded by the 26S proteasome (in Circadian Clock pathway); PP2A dephosphorylates phosphorylated CLK (in Circadian Clock pathway)

(3) SLMB binds phosphorylated cytosolic PER, facilitating its ubiquitination
During the day, with levels of its stabilising partner Timeless (TIM) drastically reduced by light, hyperphosphorylated Period (PER) becomes a target for the F-box containing protein, supernumerary limbs (SLMB). Ser47 phosphorylation of Period (PER) appears to be the trigger for SLMB to bind and facilitate ubiquitination of phosphorylated PER, marking it for processing by the 26S proteasome. In this model for the Circadian Clock pathway we are assuming that the cytoplasmic and nuclear mechanisms for PER degradation are the same.
Equation: SLMB + Phospho (multi-site 1) PER:DCO + UBI-P63E → SLMB:UBI-P63E:Phospho (multi-site 1) PER:DCO
Location: cytosol
Enzyme or catalyst: SLMB, ubiquitin-like ligase-substrate adaptor activity
Where:
  Phospho (multi-site 1) PER:DCO = complex of Phospho (multi-site 1) PER, DCO
  Phospho (multi-site 1) PER: with O-phospho-L-serine at 47
  SLMB:UBI-P63E:Phospho (multi-site 1) PER:DCO = complex of SLMB, Phospho (multi-site 1) PER, DCO, UBI-P63E
Evidence (PubMed): 18593878, 12432393, 12442174
Follows, from another pathway: PER is phosphorylated by DCO (in Phosphorylation of PER and TIM)
Next: step 4

(4) Cytosolic PER is degraded by the 26S proteasome
Ubiquitinated phosphorylated Period (PER) is degraded by the 26S proteasome.
Equation: SLMB:UBI-P63E:Phospho (multi-site 1) PER:DCO → SLMB + DCO + UBI-P63E
Location: cytosol
Enzyme or catalyst: 26S proteasome, endopeptidase activity
Evidence (PubMed): 18593878, 12442174
Next: step 3
Leads on, in another pathway, to: CLK and CYC bind to form a heterodimer (in Transcription activation by CLK:CYC and repression by VRI)

Genes (42): Clk, Prosalpha1, Prosalpha2, Prosalpha4, Prosalpha5, Prosalpha6, Prosalpha7, Prosbeta1, Prosbeta2, Prosbeta3, Prosbeta4, Prosbeta5, Prosbeta6, Prosbeta7, RpL40, RpS27A, Rpn1, Rpn10, Rpn11, Rpn12, Rpn2, Rpn3, Rpn5, Rpn6, Rpn7, Rpn8, Rpn9, Rpt1, Rpt2, Rpt3, Rpt4, Rpt5, Rpt6, Sem1, Ubi-p63E, Uch-L5, Usp14, cyc, dco, mnd, per, slmb